A KEGG module

## Reaction steps
1) Chorismate => Prephenate. Chorismate <=> Prephenate (R01715, EC 5.4.99.5); catalysed by chorismate mutase (K01850), chorismate mutase (tyrA1, K04092), chorismate mutase (pheA1, K04093), chorismate mutase (AROA1, aroA, K04516), chorismate mutase (aroH, K06208), chorismate mutase (pheB, K06209), chorismate mutase / prephenate dehydratase (pheA, K14170), chorismate mutase / prephenate dehydrogenase (tyrA, K14187). Genes: budding yeast ARO7; Arabidopsis CM3, CM1, CM2; E. coli pheA, tyrA.
2) Prephenate => 3-(4-Hydroxyphenyl)pyruvate. Prephenate + NAD+ <=> 3-(4-Hydroxyphenyl)pyruvate + CO2 + NADH + H+ (R01728, EC 1.3.1.12); catalysed by prephenate dehydrogenase (tyrA2, K04517), chorismate mutase / prephenate dehydrogenase (tyrA, K14187). Genes: E. coli tyrA. Alternatively: Prephenate + NADP+ <=> 3-(4-Hydroxyphenyl)pyruvate + CO2 + NADPH + H+ (R01730, EC 1.3.1.13); catalysed by prephenate dehydrogenase (NADP+) (TYR1, K00211). Genes: budding yeast TYR1.
3) 3-(4-Hydroxyphenyl)pyruvate => L-Tyrosine. L-Tyrosine + 2-Oxoglutarate <=> 3-(4-Hydroxyphenyl)pyruvate + L-Glutamate (R00734, EC 2.6.1.1, 2.6.1.5, 2.6.1.57); catalysed by aromatic-amino-acid transaminase (tyrB, K00832), aromatic amino acid aminotransferase I / 2-aminoadipate transaminase (ARO8, K00838). Genes: budding yeast ARO8; E. coli tyrB.

## Required orthologs, block by block
1) [[chorismate mutase (K01850) or chorismate mutase (tyrA1, K04092) or chorismate mutase / prephenate dehydratase (pheA, K14170) or chorismate mutase (pheA1, K04093) or chorismate mutase (AROA1, aroA, K04516) or chorismate mutase (aroH, K06208) or chorismate mutase (pheB, K06209)], then [prephenate dehydrogenase (tyrA2, K04517) or prephenate dehydrogenase (NADP+) (TYR1, K00211)]] or chorismate mutase / prephenate dehydrogenase (tyrA, K14187)
2) aromatic-amino-acid transaminase (tyrB, K00832) or aromatic amino acid aminotransferase I / 2-aminoadipate transaminase (ARO8, K00838)

## Logical definition
(((K01850,K04092,K14170,K04093,K04516,K06208,K06209) (K04517,K00211)),K14187) (K00832,K00838)

## Organisms with the complete set
- 1681 genomes: Bacteria 1512, Fungi 169
- Including Saccharomyces cerevisiae (budding yeast), Escherichia coli K-12 MG1655

Name of this module: Tyrosine biosynthesis, chorismate => HPP => tyrosine
KEGG module M00025
Class: Pathway modules > Amino acid metabolism > Aromatic amino acid metabolism

## Pathways
- Phenylalanine, tyrosine and tryptophan biosynthesis (map00400)
- Metabolic pathways (map01100)
- Biosynthesis of amino acids (map01230)
